Organism: Mus musculus

Ligands in cell-cell communication lists:
Nmu (Neuromedin-U): listed by Baccin 2020, Cain 2020, CellChatDB v2, CellTalkDB, ConnectomeDB2025, LIANA mouse consensus, NicheNet v1, OmniPath ligrecextra, Skelly 2018, Yuzwa 2016; NMU signalling; secreted signaling; KEGG: mmu04080; inferred from the human pair; stimulation; secreted ligand; curators' verdict: not expressed; PMID 15585845, 10894543, 10899166, 15292653, 15331768, 10887190, 36575163, 35440625
Nms (Neuromedin-S): listed by Baccin 2020, Cain 2020, CellChatDB v2, CellTalkDB, ConnectomeDB2025, LIANA mouse consensus, NicheNet v1, OmniPath ligrecextra, Skelly 2018; NMU signalling; secreted signaling; inferred from the human pair; stimulation; secreted ligand; curators' verdict: not expressed; PMID 29288685, 15635449, 35440625
Agt (Angiotensinogen): listed by NicheNet v1; predicted
Anxa1 (Annexin A1): listed by NicheNet v1; predicted
Apln (Apelin): listed by NicheNet v1; predicted
App (Amyloid-beta precursor protein): listed by NicheNet v1; predicted
Avp (Vasopressin-neurophysin 2-copeptin): listed by NicheNet v1; predicted
C3 (Complement C3): listed by NicheNet v1; predicted
Cck (Cholecystokinin): listed by NicheNet v1; predicted
Ccl19 (C-C motif chemokine 19): listed by NicheNet v1; predicted
Ccl20 (C-C motif chemokine 20): listed by NicheNet v1; predicted
Ccl21a (C-C motif chemokine 21a): listed by NicheNet v1; predicted
Ccl25 (C-C motif chemokine 25): listed by NicheNet v1; predicted
Ccl28 (C-C motif chemokine 28): listed by NicheNet v1; predicted
Ccl5 (C-C motif chemokine 5): listed by NicheNet v1; predicted
Cort (Cortistatin): listed by NicheNet v1; predicted
Cxcl1 (Growth-regulated alpha protein): listed by NicheNet v1; predicted
Cxcl10 (C-X-C motif chemokine 10): listed by NicheNet v1; predicted
Cxcl11 (C-X-C motif chemokine 11): listed by NicheNet v1; predicted
Cxcl12 (Stromal cell-derived factor 1): listed by NicheNet v1; predicted
Cxcl13 (C-X-C motif chemokine 13): listed by NicheNet v1; predicted
Cxcl16 (C-X-C motif chemokine 16): listed by NicheNet v1; predicted
Cxcl2 (C-X-C motif chemokine 2): listed by NicheNet v1; predicted
Cxcl5 (C-X-C motif chemokine 5): listed by NicheNet v1; predicted
Cxcl9 (C-X-C motif chemokine 9): listed by NicheNet v1; predicted
Edn1 (Endothelin-1): listed by NicheNet v1; predicted
Edn2 (Endothelin-2): listed by NicheNet v1; predicted
Edn3 (Endothelin-3): listed by NicheNet v1; predicted
F2 (Prothrombin): listed by NicheNet v1; predicted
Gal (Galanin peptides): listed by NicheNet v1; predicted
Gast (Gastrin): listed by NicheNet v1; predicted
Gcg (Pro-glucagon): listed by NicheNet v1; predicted
Ghrl (Appetite-regulating hormone): listed by NicheNet v1; predicted
Gm13306: listed by NicheNet v1; predicted
Gnrh1 (Progonadoliberin-1): listed by NicheNet v1; predicted
Grp (Gastrin-releasing peptide): listed by NicheNet v1; predicted
Hc: listed by NicheNet v1; predicted
Hcrt (Hypocretin neuropeptide precursor): listed by NicheNet v1; predicted
Hebp1 (Heme-binding protein 1): listed by NicheNet v1; predicted
Insl5 (Insulin-like peptide INSL5): listed by NicheNet v1; predicted
Kiss1 (Metastasis-suppressor KiSS-1): listed by NicheNet v1; predicted
Kng1 (Kininogen-1): listed by NicheNet v1; predicted
Nmb (Neuromedin-B): listed by NicheNet v1; predicted
Npb (Neuropeptide B): listed by NicheNet v1; predicted
Npff (Pro-FMRFamide-related neuropeptide FF): listed by NicheNet v1; predicted
Nps (Neuropeptide S): listed by NicheNet v1; predicted
Npw: listed by NicheNet v1; predicted
Npy (Pro-neuropeptide Y): listed by NicheNet v1; predicted
Nts (Neurotensin/neuromedin N): listed by NicheNet v1; predicted
Oxt (Oxytocin-neurophysin 1): listed by NicheNet v1; predicted
Pdyn (Proenkephalin-B): listed by NicheNet v1; predicted
Penk (Proenkephalin-A): listed by NicheNet v1; predicted
Pf4 (Platelet factor 4): listed by NicheNet v1; predicted
Pmch (Pro-MCH): listed by NicheNet v1; predicted
Pnoc (Prepronociceptin): listed by NicheNet v1; predicted
Pomc (Pro-opiomelanocortin): listed by NicheNet v1; predicted
Ppbp: listed by NicheNet v1; predicted
Ppy (Pancreatic polypeptide prohormone): listed by NicheNet v1; predicted
Prok1 (Prokineticin-1): listed by NicheNet v1; predicted
Prok2 (Prokineticin-2): listed by NicheNet v1; predicted
Pyy (Peptide YY): listed by NicheNet v1; predicted
Qrfp (Orexigenic neuropeptide QRFP): listed by NicheNet v1; predicted
Rln3 (Relaxin-3): listed by NicheNet v1; predicted
Saa1 (Serum amyloid A-1 protein): listed by NicheNet v1; predicted
Sst (Somatostatin): listed by NicheNet v1; predicted
Tac1 (Protachykinin-1): listed by NicheNet v1; predicted
Tac2: listed by NicheNet v1; predicted
Trh (Pro-thyrotropin-releasing hormone): listed by NicheNet v1; predicted
Uts2 (Urotensin-2): listed by NicheNet v1; predicted
Uts2b (Urotensin-2B): listed by NicheNet v1; predicted
Xcl1 (Lymphotactin): listed by NicheNet v1; predicted

Receptor: Nmur2
Protein name: Neuromedin-U receptor 2